Organism: Staphylococcus aureus (strain MRSA252)

Member: Capsular polysaccharide biosynthesis protein CapA, gene capA (SAR2745), UniProt Q6GDE0
  Location: Cell membrane; Multi-pass membrane protein
  Function: Required for the biosynthesis of type 1 capsular polysaccharide.

Pathway: capsule polysaccharide biosynthesis (capsule biogenesis) in Staphylococcus aureus (strain MRSA252).
